# NCOA2-VDR complex

Organism: Homo sapiens
Source: CORUM
Cell line: COS-1 cells
Purification: nuclear translocation assay
Reference: PMID 8670870

Agonist dependent interaction of NCOA2 was observed for vitamin D receptor (VDR) and other nuclear hormone receptors.

Subunits (2):
- VDR (vitamin D receptor): Vitamin D3 receptor
- NCOA2 (nuclear receptor coactivator 2): Nuclear receptor coactivator 2

Functions: regulation of DNA-templated transcription; cellular response to vitamin D
Drugs: It was shown that vitamin D (calcitriol; colecalciferol) increases the formation of the NCOA2-VDR complex (PMID: 8670870). However, transactivation activity of VDR was not affected by NCOA2.
